Pathway figure: Regulation of Mct1 by cAMP-dependent internalization in rat brain endothelial cells
Paper: Regulation of Mct1 by cAMP-dependent internalization in rat brain endothelial cells. Jeffrey P. Smith, et al. Brain Res. ;1480:1-11. PMC3477470, F7

Caption: Right side: In the regulated pathway, activation of β-adrenergic receptors leads to cAMP production and activation of a phosphatase which dephosphorylates plasma membrane Mct1, and caveolin-1 (hairpin structures), facilitating an interaction between Mct1 and caveolin-1 to promote internalization of Mct1 into caveolae (CAV) and early endosomes (EE). From here Mct1 could be trafficked to various compartments such as late endosomes and lysosomes (LE/LYS), similar to the protein-kinase dependent trafficking of kainite receptors and aquaporins (; ). Left side: In the constitutive pathway, Mct1 is internalized into clathrin coated vesicles (CCV) where it is trafficked to recycling endosomes (RE) for redistribution on the plasma membrane, however, adrenergic signaling does not affect this trafficking pathway.
